# 30S ribosomal protein S21 (rpsU, b3065, UniProt P68679)

Organism: Escherichia coli K-12 MG1655
General function: translation

## Gene Ontology
Function: cytosolic small ribosomal subunit; structural constituent of ribosome; translation